MNXR199616: reaction in the MetaNetX namespace

Reaction: ATP (MNXM3) + CoA (MNXM727276) + 4-(trimethylamino)butanoate (MNXM738927) = ADP (MNXM40333) + 4-(trimethylamino)butanoyl-CoA (MNXM738399) + phosphate (MNXM9)
Mass and charge balanced.
Compounds:
- ATP (MNXM3; chebi:30616), C10H12N5O13P3, charge -4, SMILES NC1=NC=NC2=C1N=CN2[C@@H]1O[C@H](COP(=O)([O-])OP(=O)([O-])OP(=O)([O-])[O-])[C@@H](O)[C@H]1O
- CoA (MNXM727276; chebi:57287), C21H32N7O16P3S, charge -4, SMILES CC(C)(COP(=O)([O-])OP(=O)([O-])OC[C@H]1O[C@@H](N2C=NC3=C2N=CN=C3N)[C@H](O)[C@@H]1OP(=O)([O-])[O-])[C@@H](O)C(=O)NCCC(=O)NCCS
- 4-(trimethylamino)butanoate (MNXM738927; chebi:16244), C7H15NO2, charge 0, SMILES C[N+](C)(C)CCCC(=O)[O-]
- ADP (MNXM40333; chebi:456216), C10H12N5O10P2, charge -3, SMILES NC1=NC=NC2=C1N=CN2[C@@H]1O[C@H](COP(=O)([O-])OP(=O)([O-])[O-])[C@@H](O)[C@H]1O
- 4-(trimethylamino)butanoyl-CoA (MNXM738399; chebi:61513), C28H46N8O17P3S, charge -3, SMILES CC(C)(COP(=O)([O-])OP(=O)([O-])OC[C@H]1O[C@@H](N2C=NC3=C2N=CN=C3N)[C@H](O)[C@@H]1OP(=O)([O-])[O-])[C@@H](O)C(=O)NCCC(=O)NCCSC(=O)CCC[N+](C)(C)C
- phosphate (MNXM9; chebi:43474), HO4P, charge -2, SMILES [H]OP(=O)([O-])[O-]
EC numbers: 6.2.1

The same reaction in each source database:
- MetaCyc RXN-22884: gamma-butyrobetaine + coenzyme A + ATP => gamma-butyrobetainyl-CoA + ADP + phosphate
